Ligand: bepafant
Type: synthetic organic

Targets:
- PAF receptor [PTAFR] (antagonist; pIC50 3.6-6.5; human; Induction of apoptosis in human NB4 (acute promyelocytic leukemia) cells.; PMID 2170626)
- PAF receptor [PTAFR] (antagonist; pIC50 6.1-6.5; human; Inhibition of PAF-induced platelet or neutrophil aggregation.; PMID 2262914)